Organism: Bos taurus
Type: enzyme
General function: Involved in nucleic acid binding

## Associated metabolites
trans-Aconitic acid

Protein: PABPN1 protein (gene PABPN1, UniProt A3KN10, BMDBP01789)